fluphenacur
Lepeophtheirus salmonis, Comparative Toxicogenomics Database, MeSH C070364

Effects on cell and tissue processes:
- fluphenacur results in decreased molting cycle, chitin-based cuticle, in Animal Shells (PMID 31545833)
